FASL+FAS complex

Organism: Homo sapiens

Subunits:
Tumor necrosis factor ligand superfamily member 6 (FASLG, UniProt P48023). Cytokine that binds to TNFRSF6/FAS, a receptor that transduces the apoptotic signal into cells (PubMed:26334989, PubMed:9228058). Involved in cytotoxic T-cell-mediated apoptosis, natural killer cell-mediated apoptosis and in T-cell development (PubMed:9228058, PubMed:7528780, PubMed:9427603). Initiates fratricidal/suicidal activation-induced cell death (AICD) in antigen-activated T-cells contributing to the termination of immune responses (By similarity). TNFRSF6/FAS-mediated apoptosis has also a role in the induction of peripheral tolerance (By similarity). Binds to TNFRSF6B/DcR3, a decoy receptor that blocks apoptosis (PubMed:27806260).
Tumor necrosis factor receptor superfamily member 6 (FAS, UniProt P25445). Receptor for TNFSF6/FASLG. The adapter molecule FADD recruits caspase-8 to the activated receptor. The resulting death-inducing signaling complex (DISC) performs caspase-8 proteolytic activation which initiates the subsequent cascade of caspases (aspartate-specific cysteine proteases) mediating apoptosis. FAS-mediated apoptosis may have a role in the induction of peripheral tolerance, in the antigen-stimulated suicide of mature T-cells, or both. The secreted isoforms 2 to 6 block apoptosis (in vitro).

Reactions it takes part in:
Tumor necrosis factor ligand superfamily member 6 + Tumor necrosis factor receptor superfamily member 6 (FAS) => FASL+FAS complex
FASL+FAS complex => FASL+FAS complex
FASL+FAS complex + FAS-associated death domain protein => FASL+FAS+FADD complex